kcnj11 (ZFIN:ZDB-GENE-060308-2)
GO-CAM causal activity model. Organism: Danio rerio.

Annotated activities:
- kcnj11 acts causally upstream of or within type B pancreatic cell development [PMID 26963759]
- kcnj11 acts causally upstream of or within endocrine pancreas development [PMID 26963759]